Target: IPPK
Organism: Homo sapiens
Identifier: Q9H8X2
Protein name: Inositol-pentakisphosphate 2-kinase

Regulation collected from pathway and interaction resources:
- AR (Androgen receptor) regulates transcription of IPPK [HTRIdb; PMID 20610535]

Intercellular roles and location: intracellular, ion channel, transporter